A KEGG ortholog group

Functional classification
  KEGG Orthology (KO) > Brite Hierarchies > Protein families: genetic information processing > Transcription factors
  Transcription factors > Prokaryotic type > Helix-turn-helix > LacI family

Name of this ortholog: LacI family transcriptional regulator, galacturonate utilization repressor
KEGG ortholog K26609
Symbol: exuR

Genes in model organisms
  Bacillus subtilis subsp. subtilis 168: exuR

Cross-references
  COG: COG1609

References
  Mekjian KR et al. Regulation of hexuronate utilization in Bacillus subtilis. J Bacteriol 181:426-33 (1999) PMID:9882655
  Rivolta C et al. A 35.7 kb DNA fragment from the Bacillus subtilis chromosome containing a putative 12.3 kb operon involved in hexuronate catabolism and a perfectly  symmetrical hypothetical catabolite-responsive element. Microbiology (Reading) 144 ( Pt 4):877-884 (1998) PMID:9579062
